Curated chemical-gene interactions, Comparative Toxicogenomics Database
Organism: Mus musculus

Effects on cell and tissue processes:
- the compound results in increased apoptotic process, in Pancreas, Cell Line, Tumor (PMID 9541492)

Compound: 2,5-di-tert-butylbenzoquinone (MeSH C067344)
